An Integrated—Omics/Chemistry Approach Unravels Enzymatic and Spontaneous Steps to Form Flavoalkaloidal Nudicaulin Pigments in Flowers of Papaver nudicaule L.
An Integrated—Omics/Chemistry Approach Unravels Enzymatic and Spontaneous Steps to Form Flavoalkaloidal Nudicaulin Pigments in Flowers of Papaver nudicaule L. Bettina Dudek, et al. Int J Mol Sci. 2021 Apr;22(8):4129. PMC8073789, F4

Enzyme candidates and metabolites involved in the phenylpropanoid and flavonoid biosynthetic pathway in five DSs of the petals of yellow P. nudicaule flowers. Heat maps show relative gene expression levels based on log2-transformed RPKM values (blue represents weakly expressed genes, and red represents strongly expressed genes, see ). Heat maps of metabolites (black framed boxes) show abundance (mean values, see ) relative to the highest value of each compound or, in the case of kaempferol and pelargonidin glycosides and of nudicaulins, relative to the highest value of all metabolites with the same aglycon. Nudicaulins III/IV bear an 11-O-β-d-[(6-O-malonyl)sophorosyl] unit and a 7-O-β-d-glucosyl unit, nudicaulins VII/VIII bear an 11-O-β-d-[(6-O-malonyl)sophorosyl] unit and a 7-O-β-d-[(6-O-malonyl)glucosyl] unit.
